CAMK2B (Homo sapiens): relations recorded in PhosphoSitePlus

CAMK2B changes the state of CAMK2G [PMID 17081983, 17627985, 18669648, 18691976, 19369195, 19884317 and 19 more].
CAMK2B controls phosphorylation of CAMK2G [PMID 17081983, 17627985, 18669648, 18691976, 19369195, 19884317 and 18 more]; DLGAP1 [PMID 23143515]; ITGB1 [PMID 14502569, 14660602, 15949469, 16405888, 19115199, 21983960 and 6 more]; OCLN [PMID 27185880]; PRKAA1 [PMID 12391032, 12944390, 14511394, 14532170, 14614828, 14985505 and 110 more]; RETREG1 [PMID 23749302, 24719451, 27251275, 31930741, 37043189]; STMN1 [PMID 7775478, 7925472, 8125092, 8245003, 9271428, 9686569 and 84 more].
CAMK2B has its phosphorylation controlled by CAMK2D [PMID 19884317, 20736484, 23882029, 24719451, 27251275, 35039634 and 5 more].